Organism: Burkholderia cenocepacia (strain ATCC BAA-245 / DSM 16553 / LMG 16656 / NCTC 13227 / J2315 / CF5610) (Burkholderia cepacia (strain J2315))

Sub-pathway: 5-amino-1-(5-phospho-D-ribosyl)imidazole from N(2)-formyl-N(1)-(5-phospho-D-ribosyl)glycinamide
Step 2 of 2: Phosphoribosylformylglycinamidine cyclo-ligase, gene purM (BceJ2315_32010), UniProt B4EDH7, EC 6.3.3.1
  2-formamido-N(1)-(5-O-phospho-beta-D-ribosyl)acetamidine + ATP = 5-amino-1-(5-phospho-beta-D-ribosyl)imidazole + ADP + phosphate + H(+) [RHEA:23032]
  Location: Cytoplasm
  Evidence for the pathway: by sequence model

Sub-pathway: 5-formamido-1-(5-phospho-D-ribosyl)imidazole-4-carboxamide from 5-amino-1-(5-phospho-D-ribosyl)imidazole-4-carboxamide (10-formyl THF route)
Step 1 of 1: Bifunctional purine biosynthesis protein PurH, gene purH (BceJ2315_32750), UniProt B4EES4, EC 2.1.2.3, 3.5.4.10
  (6R)-10-formyltetrahydrofolate + 5-amino-1-(5-phospho-beta-D-ribosyl)imidazole-4-carboxamide = 5-formamido-1-(5-phospho-D-ribosyl)imidazole-4-carboxamide + (6S)-5,6,7,8-tetrahydrofolate [RHEA:22192]
  IMP + H2O = 5-formamido-1-(5-phospho-D-ribosyl)imidazole-4-carboxamide [RHEA:18445]
  Evidence for the pathway: by sequence model

Sub-pathway: IMP from 5-formamido-1-(5-phospho-D-ribosyl)imidazole-4-carboxamide
Step 1 of 1: Bifunctional purine biosynthesis protein PurH, gene purH (BceJ2315_32750), UniProt B4EES4, EC 2.1.2.3, 3.5.4.10
  (6R)-10-formyltetrahydrofolate + 5-amino-1-(5-phospho-beta-D-ribosyl)imidazole-4-carboxamide = 5-formamido-1-(5-phospho-D-ribosyl)imidazole-4-carboxamide + (6S)-5,6,7,8-tetrahydrofolate [RHEA:22192]
  IMP + H2O = 5-formamido-1-(5-phospho-D-ribosyl)imidazole-4-carboxamide [RHEA:18445]
  Evidence for the pathway: by sequence model

Pathway: IMP biosynthesis via de novo pathway (purine metabolism) in Burkholderia cenocepacia (strain ATCC BAA-245 / DSM 16553 / LMG 16656 / NCTC 13227 / J2315 / CF5610) (Burkholderia cepacia (strain J2315)).
